Candidate Homo sapiens genes, from OCR of the figure and alias matching: TIMP2, SP1, FAS

Caption: Induction of the extrinsic pathway of apoptosis by phthalates. When Sertoli cells are injured by mono-ethylhexyl phthalate (MEHP), a signaling cascade is initiated resulting in the upregulation of FasL, which binds the Fas receptor, ultimately resulting in apoptosis of spermatocytes. TIMP2 (tissue inhibitor of matrix metalloproteinase 2), MMP2 (matrix metalloproteinase 2), NFκ-B (nuclear factor kappa-light-chain-enhancer of activated B cells), TNFα (tumor necrosis factor-α).
Paper: Implications of Sertoli cell induced germ cell apoptosis to testicular pathology. Caitlin J Murphy, et al. Spermatogenesis. 2014 May-Aug;4(2):e979110. PMC4581061, F3
Pathway figure: Induction of the extrinsic pathway of apoptosis by phthalates
